Curated chemical-gene interactions, Comparative Toxicogenomics Database
Organism: Xenopus laevis

Interactions in context:
- the compound inhibits the reaction [[6-fluorotestosterone co-treated with Norgestrel] binds to and results in increased activity of AR.L protein] (PMID 33049310)
- the compound binds to and results in increased activity of ESR1.L protein (PMID 33049310)
- the compound binds to and results in increased activity of ESR2.L protein (PMID 33049310)

Compound: 2,2'-bisphenol F (MeSH C047969)
